One subsystem of Sco-GEM, a genome-scale metabolic model of Streptomyces coelicolor A3(2): 2 reactions and 1 gene.
The model file names no subsystems; reactions are grouped by the subsystem or pathway that their identifiers have in BiGG, VMH, KEGG or MetaCyc, so a group may be only a fragment of its pathway.

1. aconitate isomerase (spontaneous), EC 5.3.3.7
   trans-Aconitate <-> cis-Aconitate  (cytoplasm)
   Genes: none (spontaneous)

2. Trans-aconitate methyltransferase, EC 2.1.1.144
   trans-Aconitate + S-Adenosyl-L-methionine -> E-3-carboxy-2-pentenedioate 6-methyl ester + S-Adenosyl-L-homocysteine  (cytoplasm)
   Genes: SCE66.11c

Subsystem: Alternate Carbon